Ortholog: Robigovirus coat protein
KEGG ortholog K27005
